Drug: Nordazepam (INN)
KEGG drug D08283
Also called: Calmday (TN)

Properties:
  Formula: C15H11ClN2O
  Exact mass: 270.0560
  Mol weight: 270.71

Efficacy:
  Antianxiety

Pathways of the targets:
  Neuroactive ligand-receptor interaction (hsa04080)
  GABAergic synapse (hsa04727)

Metabolism:
  Enzyme: CYP2C19, CYP3A4

Class:
  Neuropsychiatric agent
  DG01567  GABA-A receptor agonist
  DG01914  Anxiolytics, benzodiazepine derivatives
  Metabolizing enzyme substrate
  DG01639  CYP2C19 substrate
  DG01633  CYP3A/CYP3A4 substrate
  DG02913  CYP3A4 substrate

Classification:
  Anatomical Therapeutic Chemical (ATC) classification > N NERVOUS SYSTEM > N05 PSYCHOLEPTICS > N05B ANXIOLYTICS > N05BA Benzodiazepine derivatives > N05BA16 Nordazepam
  Drug groups > Neuropsychiatric agent > DG01567  GABA-A receptor agonist
  Drug groups > Neuropsychiatric agent > DG01914  Anxiolytics, benzodiazepine derivatives
  Drug groups > Metabolizing enzyme substrate > DG01639  CYP2C19 substrate
  Drug groups > Metabolizing enzyme substrate > DG01633  CYP3A/CYP3A4 substrate > DG02913  CYP3A4 substrate
  Target-based classification of drugs > Ion channels > Ligand-gated ion channels > GABA (ionotropic) > GABR
  Drug metabolizing enzymes and transporters [br08309.html] > Drug metabolizing enzymes
  Narcotics and psychotropics in Japan [br08308.html] > Psychotropics by Cabinet order Article 3 (78 substances)

Comment:
  Benzodiazepine derivative
  Same as: C07486
  ATC code: N05BA16

Cross-references:
  CAS: 1088-11-5
  PubChem: 96024970
  ChEBI: 111762
  LigandBox: D08283
  NIKKAJI: J7.250H
